Reaction pattern (SMIRKS) and its reactant and product patterns
Gütlein, E Schmid, D Latino, S Kramer, K Fenner. Nucleic Acids Research, gkv1229
After you register, you have more permissions on
this site, e.g., can create your own
packages, submit data for review, and set access
permissions to your data.
The password must contain 8 to 30 characters
The following characters are allowed:
- Upper and lower case characters
- Digits
- Special characters _, -, +

Rule 1-Oxo 2- or 3-ene derivative → 1-Oxo-3-hydroxy derivativeComments:This rule handles the hydration of activated double bonds alpha or beta to the oxo group found in thioesters, carboxylates and ketones.: enviPath–The environmental contaminant biotransformation pathway resource. J Wicker, T Lorsbach, M